Organism: Oryza sativa subsp. indica (Rice)

Member: Fructose-1,6-bisphosphatase, chloroplastic, gene OsI_10887, UniProt A2XEX2, EC 3.1.3.11
  beta-D-fructose 1,6-bisphosphate + H2O = beta-D-fructose 6-phosphate + phosphate [RHEA:11064]
  Cofactors: Mg(2+)
  Regulation: Inhibited by sodium chloride.
  Location: Plastid, chloroplast stroma
  Evidence for the pathway: curator inference

Pathway: Calvin cycle (carbohydrate biosynthesis) in Oryza sativa subsp. indica (Rice).
